Biochemical pathway for the synthesis and degradation of glycogen
Thermodynamics of binding of divalent magnesium and manganese to uridine phosphates: implications for diabetes-related hypomagnesaemia and carbohydrate biocatalysis. Corbin J Zea, et al. Chem Cent J. 2008;2:15-15. PMC2490692, SF1

Biochemical pathway for the synthesis and degradation of glycogen. General classification and the specific names of biocatalysts associated with carbohydrate biosynthesis are shown.
